Reaction: 4-pyridoxate (MNXM1530) + H(+) (MNXM1) = 4-pyridoxolactone (MNXM1896) + H2O (WATER)
Mass and charge balanced.
Compounds:
- 4-pyridoxate (MNXM1530; chebi:30959), C8H8NO4, charge -1, SMILES CC1=NC=C(CO)C(C(=O)[O-])=C1O
- H(+) (MNXM1; mnx:PROTON), H, charge 1, SMILES [H+]
- 4-pyridoxolactone (MNXM1896; chebi:16871), C8H7NO3, charge 0, SMILES CC1=C(O)C2=C(C=N1)COC2=O
- H2O (WATER; mnx:WATER), H2O, charge 0, SMILES [H]O[H]

The same reaction in each source database:
- KEGG: 4-Pyridoxolactone + H2O <=> 4-Pyridoxate
- MetaCyc: H2O + 4-pyridoxolactone => H+ + 4-pyridoxate
- Rhea: 4-pyridoxolactone + H2O = 4-pyridoxate + H(+)
- ModelSEED: H2O + 4-Pyridoxolactone = H+ + 4-Pyridoxate

Names: 4-pyridoxolactone lactonohydrolase; 4-Pyridoxolactone lactonohydrolase; 4-pyridoxolactonase; R02992
EC numbers: 3.1.1.27 (4-pyridoxolactonase)
Source identifiers: KEGG R02992, MetaCyc 4-PYRIDOXOLACTONASE-RXN, Rhea 14301, ModelSEED rxn02145
MetaNetX MNXR107873
